Reaction: Plastoquinol [side 1] + orotate [side 2] = Plastoquinone [side 1] + (S)-dihydroorotate [side 2]
Not balanced or not checked. Transport between compartments.

The same reaction in each source database:
- BiGG: Orotate C5H3N2O4 [cytosol] + Plastoquinol [um] = (S)-Dihydroorotate [cytosol] + Plastoquinone [um]

Names: Dihydoorotic acid dehydrogenase (plastoquinone)

Source identifiers: BiGG DHORD3um
MetaNetX MNXR155810
